Reaction: (gibberellin-20),2-oxoglutarate:oxygen oxidoreductase (3beta-hydroxylating)
KEGG reaction R03009

[Equation]
Gibberellin A20 + 2-Oxoglutarate + Oxygen <=> Gibberellin A1 + Succinate + CO2

[Compounds]
  Oxygen (C00007, O2)
  CO2 (C00011, CO2)
  2-Oxoglutarate (C00026, C5H6O5)
  Succinate (C00042, C4H6O4)
  Gibberellin A1 (C00859, C19H24O6)
  Gibberellin A20 (C02035, C19H24O5)

[Substrate-product pairs]
  Gibberellin A1 / Gibberellin A20 (RC01218)

[Pathways]
  Diterpenoid biosynthesis (map00904)
  Metabolic pathways (map01100)
  Biosynthesis of secondary metabolites (map01110)

[Modules]
  Gibberellin A4/A1 biosynthesis, GA12/GA53 => GA4/GA1 (M00928)

[Enzymes]
  gibberellin 3beta-dioxygenase (EC 1.14.11.15)

[Orthologs]
  gibberellin 3beta-dioxygenase (GA3ox, K04124): Arabidopsis GA3OX1, GA3OX4, GA3OX2, GA3OX3

[Comment]
  GA3OX1

[Cross-references]
  RHEA: 10107
